MNXR156818: Exchange of Hexadecanediocacid

Reaction: hexadecanedioate [side 1] = hexadecanedioate [side 2]
Mass and charge balanced. Transport between compartments.
Compounds:
- hexadecanedioate (MNXM11807; chebi:76276), C16H28O4, charge -2, SMILES O=C([O-])CCCCCCCCCCCCCCC(=O)[O-]

The same reaction in each source database:
- BiGG EX_hexdiac_e (Exchange of Hexadecanediocacid): Hexadecanediocacid [model boundary] = Hexadecanediocacid [extracellular]
- BiGG HEXDIACtd (Transport of Hexadecanediocacid by Diffusion): Hexadecanediocacid [extracellular] = Hexadecanediocacid [cytosol]
- BiGG HEXDIACtr (Transport of Hexadecanedioc Acid by Diffusion): Hexadecanediocacid [endoplasmic reticulum] = Hexadecanediocacid [cytosol]
- VMH HEXDIACtd: hexadecanediocacid [cytosol] => hexadecanediocacid [extracellular]
- VMH HEXDIACtr: hexadecanediocacid [cytosol] => hexadecanediocacid [endoplasmic reticulum]
